Novel Insights into Pathophysiology of Orbital Inflammatory Diseases and Progression to Orbital Lymphoma by Pathway Enrichment Analysis
Novel Insights into Pathophysiology of Orbital Inflammatory Diseases and Progression to Orbital Lymphoma by Pathway Enrichment Analysis. Karim Al-Ghazzawi, et al. Life (Basel). 2022 Oct;12(10):1660. PMC9605068, F6a

Differential gene expression of genes contributing to the adipocytokine signaling pathway interaction of different entities. The plots were created via the pathview package in R. Red: Gene expression is elevated. Green: Gene expression is reduced. Grey: Genes are expressed indifferent. (a) IgG4-ROD (b) NSOI. (c) MALT lymphoma.
